MNXR105730: Y+LAT2 Utilized transport

Reaction: L-alanine (MNXM1105732) [side 1] + L-leucine (MNXM1106761) [side 2] + Na(+) (MNXM27) [side 2] = L-alanine (MNXM1105732) [side 2] + L-leucine (MNXM1106761) [side 1] + Na(+) (MNXM27) [side 1]
Mass and charge balanced. Transport between compartments.

The same reaction in each source database:
- BiGG r1808 (Y+LAT2 Utilized transport): L-Leucine [cytosol] + Sodium [cytosol] + L-Alanine [extracellular] = L-Alanine [cytosol] + L-Leucine [extracellular] + Sodium [extracellular]
- VMH r1808: Sodium [extracellular] + L-alanine [cytosol] + L-leucine [extracellular] => Sodium [cytosol] + L-alanine [extracellular] + L-leucine [cytosol]
